EC 1.13.11.34: arachidonate 5-lipoxygenase (BRENDA) (part 2 of 9)

Ghosh, J.; Myers, C.E. Inhibition of arachidonate 5-lipoxygenase triggers massive apoptosis in human prostate cancer cells (1998), Proc. Natl. Acad. Sci. USA, 95, 13182-13187.
Organisms: Homo sapiens
Substrates and products: arachidonate + O2 -> (6E,8Z,11Z,14Z)-(5S)-hydroperoxyicosa-6,8,11,14-tetraenoate (i.e. 5,8,11,14-eicosatetraenoic acid)
Inhibitors (-): MK 886 (i.e. CAS: 118414-82-7, inhibition of 5-lipoxygenase in prostate cancer cells blocks production of 5-hydroxyeicosatetraenoic acid and induces massive apoptosisin both hormone-responsive and hormone-nonresponsive prostate cancer cells)
Source tissue: prostate cancer cell (constitutive production of 5-hydroxyeicosatetraenoic acid)

Janssen-Timmen, U.; Vickers, P.J.; Wittig, U.; Lehmann, W.D.; Stark, H.J.; Fusenig, N.E.; Rosenbach, T.; Raedmark, O.; Samuelsson, B.; Habenicht, A.J.R. Expression of 5-lipoxygenase in differentiating human skin keratinocytes (1995), Proc. Natl. Acad. Sci. USA, 92, 6966-6970.
Organisms: Homo sapiens
Substrates and products: arachidonate + O2 -> (6E,8Z,11Z,14Z)-(5S)-hydroperoxyicosa-6,8,11,14-tetraenoate (i.e. 5,8,11,14-eicosatetraenoic acid)
Source tissue: keratinocyte (normal skin keratinocytes and a cell line of human keratinocytes, HaCaT)

Brock, T.G.; Paine, R.; Peters-Golden, M. Localization of 5-lipoxygenase to the nucleus of unstimulated rat basophilic leukemia cells (1994), J. Biol. Chem., 269, 22059-22066.
Organisms: Rattus norvegicus
Substrates and products: arachidonate + O2 -> (6E,8Z,11Z,14Z)-(5S)-hydroperoxyicosa-6,8,11,14-tetraenoate (i.e. 5,8,11,14-eicosatetraenoic acid)
Localisation: cytosol; nucleus
Source tissue: leukemia cell (unstimulated basophilic leukemia cells)

Bell, R.L.; Harris, R.R. The enzymology and pharmacology of 5-lipoxygenase and 5-lipoxygenase activating protein (1999), Clin. Rev. Allergy Immunol., 17, 91-109.
Organisms: Cavia porcellus, Homo sapiens, Oryctolagus cuniculus, Rattus norvegicus, Sus scrofa
Substrates and products: arachidonate + O2 -> (6E,8Z,11Z,14Z)-(5S)-hydroperoxyicosa-6,8,11,14-tetraenoate (i.e. 5,8,11,14-eicosatetraenoic acid) [Cavia porcellus, Homo sapiens, Rattus norvegicus, Sus scrofa, Oryctolagus cuniculus]
Inhibitors (-): 4,4'-(2,3-dimethyl)-1,4-butanediylbis-1,2-benzenediol [Rattus norvegicus]; A-53162 [Rattus norvegicus]; ABT 761 (CAS: 154355-76-7) [Rattus norvegicus]; classes of 5-lipoxygenase inhibitors: 1. compounds that inhibit the enzyme via antioxidant mechanism - NGDA, BW755c, AA-861, ICI-207968, and A-53612. High toxicity, unacceptable for clinical development. 2. compounds that interact with the non-heme iron moiety of the enzyme - BW-A4A, and ABT-761 both effective in asthma and zileuton. 3. nonredox competitive inhibitors - ZD-2138 and L-697198 [Cavia porcellus, Homo sapiens, Oryctolagus cuniculus, Sus scrofa]; ZD 2138 [Homo sapiens, Rattus norvegicus]; zileuton [Homo sapiens, Rattus norvegicus]
Source tissue: leukemia cell [Rattus norvegicus]

Walther, M.; Ivanov, I.; Myagkova, G.; Kuhn, H. Alterations of lipoxygenase specificity by targeted substrate modification and site-directed mutagenesis (2001), Chem. Biol., 8, 779-790.
Organisms: Homo sapiens
Substrates and products: arachidonate + O2 -> (6E,8Z,11Z,14Z)-(5S)-hydroperoxyicosa-6,8,11,14-tetraenoate (i.e. 5,8,11,14-eicosatetraenoic acid)
Variants: F359W/A424I/N425M/A603I (15-lipoxygenating mutant); F359W/A424I/N425M/A603I (oxygenates polyenoic fatty acids containing C11=C12 and C14=C15 double bonds, C20:DELTA11,14,17, C20:DELTA11,14, C18:DELTA9,12, C18:DELTA6,9,12 and C18:DELTA9,12,15 which are not oxygenated by the wild-type enzyme. C20:DELTA5,8,11 that lacks the C11=C12 double bond is not oxygenated)
Cloning: wild-type and mutant enzyme F359W/A424I/N425M/A603I, expression in Escherichia coli

Mirzoeva, O.K.; Sud'ina, G.F.; Pushkareva, M.A.; Varfolomeev, S.D. Competitive inhibition of the 5-lipoxygenase-catalysed linoleate oxidation by arachidonic and 5-hydroperoxy-eicosatetraenoic acids (1995), FEBS Lett., 377, 306-308.
Organisms: Hordeum vulgare
Substrates and products: arachidonate + O2 -> (6E,8Z,11Z,14Z)-(5S)-hydroperoxyicosa-6,8,11,14-tetraenoate (i.e. 5,8,11,14-eicosatetraenoic acid); linoleic acid + O2 -> 9-hydroperoxyoctadecadienoic acid
Inhibitors (-): 5-hydroperoxy-6,8,11,14-eicosatetraenoic acid; arachidonic acid (competitive inhibitor of linoleic acid oxidation)
Ki: 0.0005 mM for 5-hydroperoxy-6,8,11,14-eicosatetraenoic acid; 0.02 mM for arachidonic acid
KM: 0.022 mM for arachidonic acid
Source tissue: caryopsis

Schwarz, K.; Gerth, C.; Anton, M.; Kuhn, H. Alterations in Leukotriene Synthase Activity of the Human 5-Lipoxygenase by Site-Directed Mutagenesis Affecting Its Positional Specificity (2000), Biochemistry, 39, 14515-14521.
Organisms: Homo sapiens
Substrates and products: arachidonate + O2 -> (6E,8Z,11Z,14Z)-(5S)-hydroperoxyicosa-6,8,11,14-tetraenoate (i.e. 5,8,11,14-eicosatetraenoic acid; product: + minor amounts of the double oxygenation products)
Source tissue: leukocyte
Variants: F359W/A4241 (8-lipoxygenating mutant); F359W/A424I/N425M/A603I (15-lipoxygenating mutant); F359W/A424I/N425M/A603I (produces only minor amounts of leukotriene A4)

Young, R.N. Inhibitors of 5-lipoxygenase: a therapeutic potential yet to be fully realized? (1999), Eur. J. Med. Chem., 34, 671-685.
Organisms: Homo sapiens
Natural substrates and products: enzyme of leukotriene biosynthetic pathway
Substrates and products: arachidonate + O2 -> (6E,8Z,11Z,14Z)-(5S)-hydroperoxyicosa-6,8,11,14-tetraenoate (i.e. 5,8,11,14-eicosatetraenoic acid)
Inhibitors (-): overview: inhibitors and perspectives for future drug development

Wetterholm, A.; Macchia, L.; Haeggstrom, J.Z. Zinc and other divalent cations inhibit purified leukotriene A4 hydrolase and leukotriene B4 biosynthesis in human polymorphonuclear leukocytes (1994), Arch. Biochem. Biophys., 311, 253-271.
Organisms: Homo sapiens
Substrates and products: arachidonate + O2 -> (6E,8Z,11Z,14Z)-(5S)-hydroperoxyicosa-6,8,11,14-tetraenoate (i.e. 5,8,11,14-eicosatetraenoic acid)
Inhibitors (-): zinc inhibits leukotriene B4 formation due to a direct or indirect inhibitory effect on 5-lipoxygenase
Source tissue: leukocyte (polymorphonuclear)

Lammers, C.H.; Schweitzer, P.; Facchinetti, P.; Arrang, J.M.; Madamba, S.G.; Siggins, G.R.; Piomelli, D. Arachidonate 5-lipoxygenase and its activating protein: prominent hippocampal expression and role in somatostatin signaling (1996), J. Neurochem., 66, 147-152.
Organisms: Rattus norvegicus
Substrates and products: arachidonate + O2 -> (6E,8Z,11Z,14Z)-(5S)-hydroperoxyicosa-6,8,11,14-tetraenoate (i.e. 5,8,11,14-eicosatetraenoic acid)
Activators (+): 5-lipoxygenase-activating protein (a 18000 Da integral membrane protein required, in peripheral cells, for the activation of 5-lipoxygenase)
Source tissue: brain; brain stem; cerebellum (high level of expression); hippocampus (high level of expression, colocalization of 5-lipoxygenase and 5-lipoxygenase-activating protein in CA1 pyramidal neurons); hypothalamus; neocortex; olfactory cortex; thalamus

Zhang, Y.Y.; Lind, B.; Raadmark, O.; Samuelsson, B. Iron content of human 5-lipoxygenase. Effects of mutations regarding conserved histidine residues (1993), J. Biol. Chem., 268, 2535-2541.
Organisms: Homo sapiens
Substrates and products: arachidonate + O2 -> (6E,8Z,11Z,14Z)-(5S)-hydroperoxyicosa-6,8,11,14-tetraenoate (i.e. 5,8,11,14-eicosatetraenoic acid)
Metals and ions: Iron (wild-type enzyme contains 0.65 mol of iron per mol of enzyme, H372 and H550 constitute two of the iron ligands)
Variants: H362Q (reduced enzyme activity, similar amounts of iron as non-mutated enzyme); H367N (inactive, contains 0.2 mol of iron per mol of protein, compared to 0.86 mol of iron per mol of protein for the wild-type enzyme); H367Q (inactive, contains 0.5 mol of iron per mol of protein, compared to 0.86 mol of iron per mol of protein for the wild-type enzyme); H367S (inactive, contains 0.5 mol of iron per mol of protein, compared to 0.86 mol of iron per mol of protein for the wild-type enzyme); H372Q (no detectable enzyme activity, practically devoid of iron); H390Q (reduced enzyme activity, similar amounts of iron as non-mutated enzyme); H399Q (reduced enzyme activity, similar amounts of iron as non-mutated enzyme); H550Q (no detectable enzyme activity, practically devoid of iron)
Storage: -20°C, stable for weeks; 4°C, stable for days
Cloning: expression in Escherichia coli

Radmark, O. Arachidonate 5-lipoxygenase (2002), Prostaglandins, 68-69, 211-234.
Organisms: Homo sapiens, Mus musculus, Oryctolagus cuniculus, Rattus norvegicus, Solanum tuberosum, Sus scrofa
Substrates and products: arachidonate + O2 -> (6E,8Z,11Z,14Z)-(5S)-hydroperoxyicosa-6,8,11,14-tetraenoate (i.e. 5,8,11,14-eicosatetraenoic acid) [Mus musculus, Homo sapiens, Rattus norvegicus, Sus scrofa, Oryctolagus cuniculus, Solanum tuberosum]
Metals and ions: Ca2+ (stimulates) [Mus musculus, Homo sapiens, Rattus norvegicus, Sus scrofa]
Activators (+): ATP (stimulates) [Mus musculus, Homo sapiens, Rattus norvegicus, Sus scrofa]
Source tissue: leukocyte [Homo sapiens, Rattus norvegicus, Sus scrofa, Oryctolagus cuniculus]; reticulocyte [Oryctolagus cuniculus]; tuber [Solanum tuberosum]
Subunits: x * 80000, SDS-PAGE [Homo sapiens]; x * 72000, SDS-PAGE [Sus scrofa]; x * 73000, SDS-PAGE [Rattus norvegicus]
Molecular weight: 72000 Da (x * 72000, SDS-PAGE) [Sus scrofa]; 73000 Da (x * 73000, SDS-PAGE) [Rattus norvegicus]; 80000 Da (x * 80000, SDS-PAGE) [Homo sapiens]

Ghosh, J. Rapid induction of apoptosis in prostate cancer cells by selenium: reversal by metabolites of arachidonate 5-lipoxygenase (2004), Biochem. Biophys. Res. Commun., 315, 624-635.
Organisms: Homo sapiens
Inhibitors (-): selenium-induced apoptosis in prostate cancer cells may be mediated through inhibition of the activity of arachidonate 5-lipoxygenase. The anti-cancer effects of selenium may be substantially compromised by consumption of high-fat diets rich in arachidonic acid or its precursor fatty acids
Source tissue: LNCaP cell
Application: medicine (selenium -induced apoptosis in prostate cancer cells may be mediated thgroufgh inhibition of the activity of arachidonate 5-lipoxygenase. The anti-cancer effects of selenium may be substantially compromised by consumption of high-fat diets rich in arachidonic acid or its precursor fatty acids)

Pande, A.H.; Moe, D.; Nemec, K.N.; Qin, S.; Tan, S.; Tatulian, S.A. Modulation of human 5-lipoxygenase activity by membrane lipids (2004), Biochemistry, 43, 14653-14666.
Organisms: Homo sapiens
Metals and ions: Ca2+ (the enzyme is activated by a Ca2+-mediated translocation to membranes)
Activators (+): phosphatidylcholine (enzyme activity is supported by phosphatidylcholine more than by any other lipid tested, except for a cationic lipid, which is more stimulatory than phosphatidylcholine)
Localisation: membrane (the enzyme is activated by a Ca2+-mediated translocation to membranes. The enzyme binds to membranes at a defined orientation with the symmetry axis of the putative N-terminal beta-barrel tilted about 45° from the membrane normal)
Names used: 5-LO

Bürkert, E.; Szellas, D.; Radmark, O.; Steinhilber, D.; Werz, O. Cell type-dependent activation of 5-lipoxygenase by arachidonic acid (2003), J. Leukocyte Biol., 73, 191-200.
Organisms: Homo sapiens, Rattus norvegicus
Natural substrates and products: key enzyme in the biosynthesis of proinflammatory leukotrienes [Homo sapiens, Rattus norvegicus]
Metals and ions: Ca2+ (5-lipoxygenase product formation in arachidonic acid-stimulated polymorphonuclear leukocytes is independent of Ca2+) [Rattus norvegicus]; Ca2+ (5-lipoxygenase product formation in arachidonic acid-stimulated polymorphonuclear leukocytes is independent of Ca2+. Ca2+ and 5-lipoxygenase phosphorylation seem to be required for arachidonic acid-induced 5-lipoxygenase product formation) [Homo sapiens]
Source tissue: HeLa cell [Homo sapiens]; polymorphonuclear leukocyte [Homo sapiens]; RBL-1 cell (basophilic leukemia cell) [Rattus norvegicus]
Post-translational modification: phosphoprotein (Ca2+ and 5-lipoxygenase phosphorylation seem to be required for arachidonic acid-induced 5-lipoxygenase product formation) [Homo sapiens]
Names used: 5-LO [Homo sapiens, Rattus norvegicus]

Schneider, I.; Bucar, F. Lipoxygenase inhibitors from natural plant sources. Part 1: Medicinal plants with inhibitory activity on arachidonate 5-lipoxygenase and 5-lipoxygenase/cyclooxygenase (2005), Phytother. Res., 19, 81-102.
Organisms: Bos taurus, Cavia porcellus, Glycine max, Helianthus tuberosus, Homo sapiens, Mus musculus, Rattus norvegicus, Sus scrofa
Natural substrates and products: key enzyme in leukotriene biosynthesis, catalyzes the initial steps in the conversion of arachidonic acid to biologically active leukotrienes. Leukotrienes are considered as potent mediators of inflammatory and allergic reactions [Cavia porcellus, Mus musculus, Homo sapiens, Rattus norvegicus, Sus scrofa, Bos taurus, Glycine max, Helianthus tuberosus]
Inhibitors (-): (-)-epicatechin [Homo sapiens]; 11alpha,13-dihydrohelenalin acetate (enzyme from polymorphonuclear leukocyte) [Homo sapiens]; 2,3,4',5-tetrahydroxystilbene-2-O-D-glucoside (polymorphonuclear leukocyte) [Rattus norvegicus]; 4-methylesculetin (polymorphonuclear leukocyte) [Rattus norvegicus]; beta-hydroxyacteoside (enzyme from polymorphonuclear leukocyte) [Homo sapiens]; capsaicin (enzyme from polymorphonuclear leukocyte) [Homo sapiens]; daphnetin (polymorphonuclear leukocyte) [Rattus norvegicus]; esculetin (polymorphonuclear leukocyte) [Rattus norvegicus]; falcarindiol [Sus scrofa]; forsythiaside (enzyme from polymorphonuclear leukocyte) [Homo sapiens]; forsythiaside (polymorphonuclear leukocyte) [Rattus norvegicus]; fraxetin (polymorphonuclear leukocyte) [Rattus norvegicus]; gingerdione (enzyme from polymorphonuclear leukocyte) [Homo sapiens]; helenalin (enzyme from polymorphonuclear leukocyte) [Homo sapiens]; isoriccardin C [Sus scrofa]; leucocyanidol (polymorphonuclear leukocyte) [Rattus norvegicus]; marchantin A [Sus scrofa]; marchantin B [Sus scrofa]; marchantin D [Sus scrofa]; marchantin E [Sus scrofa]; plant extracts with inhibitory activity on arachidonate 5-lipoxygenase, inhibition of the 5-lipoxygenase pathway is considered to be interesting in the treatment of a variety of inflammatory diseases [Bos taurus]; plant extracts with inhibitory activity on arachidonate 5-lipoxygenase, inhibition of the 5-lipoxygenase pathway is considered to be interesting in the treatment of a variety of inflammatory diseases. [Cavia porcellus, Glycine max, Helianthus tuberosus, Mus musculus, Rattus norvegicus, Sus scrofa]; myrtol (enzyme from RBL-1 cell) [Rattus norvegicus]; oroxindin (polymorphonuclear leukocyte) [Rattus norvegicus]; paleatin B [Sus scrofa]; panaxynol [Sus scrofa]; perrottetin D [Sus scrofa]; piceid (polymorphonuclear leukocyte) [Rattus norvegicus]; quercetagetin-7-O-beta-D-glucoside (polymorphonuclear leukocyte) [Rattus norvegicus]; radulanin H [Sus scrofa]; resveratrol (polymorphonuclear leukocyte) [Rattus norvegicus]; shogaol (enzyme from polymorphonuclear leukocyte) [Homo sapiens]; sideritoflavone (polymorphonuclear leukocyte) [Rattus norvegicus]; suspensaside (enzyme from polymorphonuclear leukocyte) [Homo sapiens]; suspensaside (polymorphonuclear leukocyte) [Rattus norvegicus]; tambuletin (polymorphonuclear leukocyte) [Rattus norvegicus]; verbascoside (enzyme from polymorphonuclear leukocyte) [Homo sapiens]; verbascoside (polymorphonuclear leukocyte) [Rattus norvegicus]
Source tissue: bone marrow [Homo sapiens]; granulocyte [Homo sapiens]; leukocyte [Sus scrofa]; macrophage [Homo sapiens]; mast cell [Rattus norvegicus]; neutrophil [Homo sapiens]; polymorphonuclear leukocyte [Homo sapiens, Rattus norvegicus, Bos taurus]; polymorphonuclear leukocyte (peritoneal) [Cavia porcellus, Mus musculus]; RBL-1 cell (basophilic leukemia cell) [Rattus norvegicus]; seedling [Helianthus tuberosus]

Hardy, G.; Vergnaud, S.; Lunardi, J.; Peoc'h, M.; Bessard, G.; Stanke-Labesque, F. 5-Lipoxygenase expression and activity in aorta from streptozotocin-induced diabetic rats (2005), Prostaglandins, 75, 91-103.
Organisms: Rattus norvegicus
Source tissue: aorta (expression is not significantly different between diabetic and control rats. Activation of the 5-lipoxygenase previously reported in streptozotocin-induced diabetic rats can be explained by an augmented sensitivity to cysteinyl leukotrienes in the diabetic aorta)

Son, M.J.; Moon, T.C.; Lee, E.K.; Son, K.H.; Kim, H.P.; Kang, S.S.; Son, J.K.; Lee, S.H.; Chang, H.W. Naturally occurring biflavonoid, ochnaflavone, inhibits cyclooxygenases-2 and 5-lipoxygenase in mouse bone marrow-derived mast cells (2006), Arch. Pharm. Res., 29, 282-286.
Organisms: Mus musculus
Substrates and products: arachidonate + O2 -> (6E,8Z,11Z,14Z)-(5S)-hydroperoxyicosa-6,8,11,14-tetraenoate
Inhibitors (-): ochnaflavone (IC50: 0.0656 mM)
IC50: 0.0656 mM for ochnaflavone (IC50: 0.0656 mM)
Source tissue: mast cell
Names used: 5-LOX

Grimm, E.L.; Brideau, C.; Chauret, N.; Chan, C.C.; Delorme, D.; Ducharme, Y.; Ethier, D.; Falgueyret, J.P.; Friesen, R.W.; Guay, J.; Hamel, P.; Riendeau, D.; Soucy-Breau, C.; Tagari, P.; Girard, Y. Substituted coumarins as potent 5-lipoxygenase inhibitors (2006), Bioorg. Med. Chem. Lett., 16, 2528-2531.
Organisms: Homo sapiens
Substrates and products: arachidonate + O2 -> (6E,8Z,11Z,14Z)-(5S)-hydroperoxyicosa-6,8,11,14-tetraenoate
Inhibitors (-): 4-(4-chlorophenyl)-7-([3-fluoro-5-[2,2,2-trifluoro-1-hydroxy-1-(trifluoromethyl)ethyl]phenyl]sulfanyl)-2H-chromen-2-one (IC50: 180 nM); 4-(4-fluorophenyl)-7-([3-fluoro-5-[2,2,2-trifluoro-1-hydroxy-1-(trifluoromethyl)ethyl]phenoxy]methyl)-2H-chromen-2-one (IC50: 55 nM); 4-(4-fluorophenyl)-7-([3-fluoro-5-[2,2,2-trifluoro-1-hydroxy-1-(trifluoromethyl)ethyl]phenyl]sulfanyl)-2H-chromen-2-one (IC50: 27 nM); 7-([3-fluoro-5-[(1R)-1-hydroxy-1-pyridin-2-ylpropyl]phenoxy]methyl)-4-furan-3-yl-2H-chromen-2-one (IC50: 175 nM); 7-([3-fluoro-5-[(1R,3R,5S)-3-hydroxy-6,8-dioxabicyclo[3.2.1]oct-3-yl]phenoxy]methyl)-4-(4-fluorophenyl)-2H-chromen-2-one; 7-([3-fluoro-5-[(1R,3R,5S)-3-hydroxy-6,8-dioxabicyclo[3.2.1]oct-3-yl]phenoxy]methyl)-4-furan-3-yl-2H-chromen-2-one (IC50: 200 nM); 7-([3-fluoro-5-[(1R,3R,5S)-3-hydroxy-6,8-dioxabicyclo[3.2.1]oct-3-yl]phenoxy]methyl)-4-phenyl-2H-chromen-2-one (IC50: 300 nM); 7-([3-fluoro-5-[(1S)-1-hydroxy-1-(1,3-thiazol-2-yl)propyl]phenoxy]methyl)-4-(4-fluorophenyl)-2H-chromen-2-one (IC50: 175 nM); 7-([3-fluoro-5-[2,2,2-trifluoro-1-hydroxy-1-(trifluoromethyl)ethyl]phenyl]sulfanyl)-4-furan-3-yl-2H-chromen-2-one (IC50: 9 nM); 7-([3-fluoro-5-[2,2,2-trifluoro-1-hydroxy-1-(trifluoromethyl)ethyl]phenyl]sulfanyl)-4-phenyl-2H-chromen-2-one (IC50: 26 nM); 7-[[3-(1-ethyl-1-hydroxypropyl)-5-fluorophenoxy]methyl]-4-furan-3-yl-2H-chromen-2-one (IC50: 15 nM); L-739,010; L-746,530 (IC50: 27 nM)
IC50: 0.000009 mM for 7-([3-fluoro-5-[2,2,2-trifluoro-1-hydroxy-1-(trifluoromethyl)ethyl]phenyl]sulfanyl)-4-furan-3-yl-2H-chromen-2-one (IC50: 9 nM); 0.000015 mM for 7-[[3-(1-ethyl-1-hydroxypropyl)-5-fluorophenoxy]methyl]-4-furan-3-yl-2H-chromen-2-one (IC50: 15 nM); 0.000026 mM for 7-([3-fluoro-5-[2,2,2-trifluoro-1-hydroxy-1-(trifluoromethyl)ethyl]phenyl]sulfanyl)-4-phenyl-2H-chromen-2-one (IC50: 26 nM); 0.000027 mM for L-746,530 (IC50: 27 nM); 0.000027 mM for 4-(4-fluorophenyl)-7-([3-fluoro-5-[2,2,2-trifluoro-1-hydroxy-1-(trifluoromethyl)ethyl]phenyl]sulfanyl)-2H-chromen-2-one (IC50: 27 nM); 0.000055 mM for 4-(4-fluorophenyl)-7-([3-fluoro-5-[2,2,2-trifluoro-1-hydroxy-1-(trifluoromethyl)ethyl]phenoxy]methyl)-2H-chromen-2-one (IC50: 55 nM); 0.000175 mM for 7-([3-fluoro-5-[(1S)-1-hydroxy-1-(1,3-thiazol-2-yl)propyl]phenoxy]methyl)-4-(4-fluorophenyl)-2H-chromen-2-one (IC50: 175 nM); 0.000175 mM for 7-([3-fluoro-5-[(1R)-1-hydroxy-1-pyridin-2-ylpropyl]phenoxy]methyl)-4-furan-3-yl-2H-chromen-2-one (IC50: 175 nM); 0.00018 mM for 4-(4-chlorophenyl)-7-([3-fluoro-5-[2,2,2-trifluoro-1-hydroxy-1-(trifluoromethyl)ethyl]phenyl]sulfanyl)-2H-chromen-2-one (IC50: 180 nM); 0.0002 mM for 7-([3-fluoro-5-[(1R,3R,5S)-3-hydroxy-6,8-dioxabicyclo[3.2.1]oct-3-yl]phenoxy]methyl)-4-furan-3-yl-2H-chromen-2-one (IC50: 200 nM); 0.0003 mM for 7-([3-fluoro-5-[(1R,3R,5S)-3-hydroxy-6,8-dioxabicyclo[3.2.1]oct-3-yl]phenoxy]methyl)-4-phenyl-2H-chromen-2-one (IC50: 300 nM)
Names used: H5-LO

Abe, M.; Ozawa, Y.; Uda, Y.; Morimitsu, Y.; Nakamura, Y.; Osawa, T. A novel labdane-type trialdehyde from myoga (Zingiber mioga Roscoe) that potently inhibits human platelet aggregation and human 5-lipoxygenase (2006), Biosci. Biotechnol. Biochem., 70, 2494-2500.
Organisms: Homo sapiens
Substrates and products: arachidonate + O2 -> (6E,8Z,11Z,14Z)-(5S)-hydroperoxyicosa-6,8,11,14-tetraenoate
Inhibitors (-): miogadial (potent inhibitor, IC50: 0.004 mM); miogatrial (potent inhibitor, IC50: 0.0075 mM); no inhibition by galanal A, galanal B and 8beta(17)-epoxy-15-hydroxy-12(E)-labden-16-al; polygodial (strong inhibitory activity, IC50: 0.0086 mM)
IC50: 0.004 mM for miogadial (potent inhibitor, IC50: 0.004 mM); 0.0075 mM for miogatrial (potent inhibitor, IC50: 0.0075 mM); 0.0086 mM for polygodial (strong inhibitory activity, IC50: 0.0086 mM)
Source tissue: blood platelet
Names used: 5-LOX

Shirumalla R. , S.R.; Naruganahalli K. , N.K.; Dastidar S. , D.S.; Sattigeri , S.V.; Kaur , K.G.; Deb , D.C.; Gupta J. , G.J.; Salman , S.M.; Ray , R.A. RBx 7796: A novel inhibitor of 5-lipoxygenase (2006), Inflamm. Res., 55, 517-527.
Organisms: Homo sapiens
Substrates and products: arachidonate + O2 -> (6E,8Z,11Z,14Z)-(5S)-hydroperoxyicosa-6,8,11,14-tetraenoate
Inhibitors (-): 1-O-dodecyl 2,3-O-isopropylidene-5,6-dideoxy-5-N-[4-(2-hydroxy-2-oxoethyl) phenylaminocarbonyl] amino-beta-L-gulofuranoside sodium salt (competitive inhibitor, IC50: 0.0035 mM with recombinant enzyme, IC50: 0.005 mM with native enzyme); zileuton (IC50: 0.0038 mM with recombinant enzyme, IC50: 0.0011 mM with native enzyme)
IC50: 0.0011 mM for zileuton (IC50: 0.0038 mM with recombinant enzyme, IC50: 0.0011 mM with native enzyme); 0.005 mM for 1-O-dodecyl 2,3-O-isopropylidene-5,6-dideoxy-5-N-[4-(2-hydroxy-2-oxoethyl) phenylaminocarbonyl] amino-beta-L-gulofuranoside sodium salt (competitive inhibitor, IC50: 0.0035 mM with recombinant enzyme, IC50: 0.005 mM with native enzyme)
KM: 0.0051 mM for arachidonate (reaction mixture contains 1 mM DTT, 1 mM ATP, 2 mM CaCl2, and 0.01 mM indomethacin in phosphate buffered saline, at 37°C)
Source tissue: neutrophil
Names used: 5-LO

Butovich, I.A.; Lukyanova, S.M.; Bachmann, C. Dihydroxydocosahexaenoic acids of the neuroprotectin D family: synthesis, structure, and inhibition of human 5-lipoxygenase (2006), J. Lipid Res., 47, 2462-2474.
Organisms: Homo sapiens
Substrates and products: arachidonate + O2 -> (6E,8Z,11Z,14Z)-(5S)-hydroperoxyicosa-6,8,11,14-tetraenoate
Inhibitors (-): 10,17(S)-dihydroxydocosahexaenoic acid (IC50: 0.017 mM); 7,17(S)-dihydroxydocosahexaenoic acid (IC50: 0.007 mM)
IC50: 0.007 mM for 7,17(S)-dihydroxydocosahexaenoic acid (IC50: 0.007 mM); 0.017 mM for 10,17(S)-dihydroxydocosahexaenoic acid (IC50: 0.017 mM)
Names used: 5LOX-1

Araico, A.; Terencio, M.C.; Alcaraz, M.J.; Dominguez, J.N.; Leon, C.; Ferrandiz, M.L. Phenylsulphonyl urenyl chalcone derivatives as dual inhibitors of cyclo-oxygenase-2 and 5-lipoxygenase (2006), Life Sci., 78, 2911-2918.
Organisms: Homo sapiens
Substrates and products: arachidonate + O2 -> (6E,8Z,11Z,14Z)-(5S)-hydroperoxyicosa-6,8,11,14-tetraenoate
Inhibitors (-): 4-chloro-N-([4-[(2E)-3-(2,4-dichlorophenyl)prop-2-enoyl]phenyl]carbamoyl)benzenesulfonamide (IC50: 0.00042 mM); 4-chloro-N-([4-[(2E)-3-phenylprop-2-enoyl]phenyl]carbamoyl)benzenesulfonamide (IC50: 0.00083 mM); 4-methyl-N-([4-[(2E)-3-(2,3,4-trimethylphenyl)prop-2 enoyl]phenyl]carbamoyl)benzenesulfonamide (IC50: 0.00045 mM); 4-methyl-N-([4-[(2E)-3-phenylprop-2-enoyl]phenyl]carbamoyl)benzenesulfonamide (IC50: 0.00089 mM); N-([4-[(2E)-3-(2,4-dichlorophenyl)prop-2-enoyl]phenyl]carbamoyl)-4-methylbenzenesulfonamide (IC50: 0.00045 mM); ZM 230,486 (IC50: 0.00009 mM)
IC50: 0.00009 mM for ZM 230,486 (IC50: 0.00009 mM); 0.00042 mM for 4-chloro-N-([4-[(2E)-3-(2,4-dichlorophenyl)prop-2-enoyl]phenyl]carbamoyl)benzenesulfonamide (IC50: 0.00042 mM); 0.00045 mM for N-([4-[(2E)-3-(2,4-dichlorophenyl)prop-2-enoyl]phenyl]carbamoyl)-4-methylbenzenesulfonamide (IC50: 0.00045 mM); 0.00045 mM for 4-methyl-N-([4-[(2E)-3-(2,3,4-trimethylphenyl)prop-2 enoyl]phenyl]carbamoyl)benzenesulfonamide (IC50: 0.00045 mM); 0.00083 mM for 4-chloro-N-([4-[(2E)-3-phenylprop-2-enoyl]phenyl]carbamoyl)benzenesulfonamide (IC50: 0.00083 mM); 0.00089 mM for 4-methyl-N-([4-[(2E)-3-phenylprop-2-enoyl]phenyl]carbamoyl)benzenesulfonamide (IC50: 0.00089 mM)
Source tissue: neutrophil
Names used: 5-LO

Chen, T.; Shiao, M.; Pan, B.S. Inhibition of 12- and 15-lipoxygenase activities and protection of human and tilapia low density lipoprotein oxidation by I-Tiao-Gung (Glycine tomentella) (2005), Lipids, 40, 1171-1177.
Organisms: Oreochromis niloticus
Protein: tilapia
Substrates and products: arachidonate + O2 -> (6E,8Z,11Z,14Z)-(5S)-hydroperoxyicosa-6,8,11,14-tetraenoate
Inhibitors (-): 95% ethanol extract of Glycine tomentella inhibits tilapia thrombocyte 5-LOX with IC50 of 0.00043 mg/ml; nordihydroguaiaretic acid (IC50: 0.0023 mg/ml)
Source tissue: blood platelet
Names used: 5-LOX

Poeckel, D.; Niedermeyer, T.H.; Pham, H.T.; Mikolasch, A.; Mundt, S.; Lindequist, U.; Lalk, M.; Werz, O. Inhibition of human 5-lipoxygenase and anti-neoplastic effects by 2-amino-1,4-benzoquinones (2006), Med. Chem., 2, 591-595.
Organisms: Homo sapiens
Inhibitors (-): 2-[4'-(iso-propylphenyl)-amino]-5,6-dimethyl-1,4-benzoquinone (potent inhibitor, IC50: 0.006 mM)
IC50: 0.006 mM for 2-[4'-(iso-propylphenyl)-amino]-5,6-dimethyl-1,4-benzoquinone (potent inhibitor, IC50: 0.006 mM)
Source tissue: leukocyte

Rakonjac, M.; Fischer, L.; Provost, P.; Werz, O.; Steinhilber, D.; Samuelsson, B.; Radmark, O. Coactosin-like protein supports 5-lipoxygenase enzyme activity and up-regulates leukotriene A4 production (2006), Proc. Natl. Acad. Sci. USA, 103, 13150-13155.
Organisms: Homo sapiens
Substrates and products: arachidonate + O2 -> (6E,8Z,11Z,14Z)-(5S)-hydroperoxyicosa-6,8,11,14-tetraenoate
Metals and ions: Ca2+ (0.1 mM); Mg2+ (5 mM activates 5LO in vitro in the presence of PC)
Activators (+): coactosin-like protein (stoichiometry 1:1)
Variants: W13/75/102A (triple mutant shows higher total activity than the wild type enzyme)
Purification: MonoQ column chromatography
Names used: 5LO

Raghavenra, H.; Diwakr, B.T.; Lokesh, B.R.; Naidu, K.A. Eugenol--the active principle from cloves inhibits 5-lipoxygenase activity and leukotriene-C4 in human PMNL cells (2006), Prostaglandins Leukot. Essent. Fatty Acids, 74, 23-27.
Organisms: Homo sapiens
Substrates and products: arachidonate + O2 -> (6E,8Z,11Z,14Z)-(5S)-hydroperoxyicosa-6,8,11,14-tetraenoate
Inhibitors (-): eugenol (non-competitive, reversible inhibitor, IC50: 0.026 mM)
IC50: 0.026 mM for eugenol (non-competitive, reversible inhibitor, IC50: 0.026 mM)
Source tissue: leukocyte (polymorphonuclear leukocyte)
Names used: 5-LO

Frum, Y.; Viljoen, A.M. In vitro 5-lipoxygenase and anti-oxidant activities of South African medicinal plants commonly used topically for skin diseases (2006), Skin Pharmacol. Physiol., 19, 329-335.
Organisms: Homo sapiens
Inhibitors (-): enzyme activity is inhibited by essential oil from Ballota africana (IC50: 29.99 ppm), methanol extract from Croton sylvaticus (IC50: 25.64 ppm), aqueous extract from Croton sylvaticus (IC50: 60.9 ppm), methanol extract from Melianthus comosus (IC50: 55.05 ppm), aqueous extract from Melianthus comosus (IC50: 13.84 ppm), methanol extract from Pentanisia prunelloides (IC50: 32.7 ppm), and methanol extract from Warburgia salutaris (IC50: 32.11 ppm); nordihydroguaiaretic acid (IC50: 5 ppm)

Pufahl, R.A.; Kasten, T.P.; Hills, R.; Gierse, J.K.; Reitz, B.A.; Weinberg, R.A.; Masferrer, J.L. Development of a fluorescence-based enzyme assay of human 5-lipoxygenase (2007), Anal. Biochem., 364, 204-212.
Organisms: Homo sapiens
Natural substrates and products: (6E,8Z,11Z,14Z)-(5S)-5-hydroperoxyeicosa-6,8,11,14-tetraenoate -> leukotriene A4 + H2O (product: is unstable and metabolized to leukotriene B4); arachidonic acid + O2 -> (6E,8Z,11Z,14Z)-(5S)-5-hydroperoxyeicosa-6,8,11,14-tetraenoate (first committed step in the synthesis of leukotrienes)
Substrates and products: (6E,8Z,11Z,14Z)-(5S)-5-hydroperoxyeicosa-6,8,11,14-tetraenoate -> leukotriene A4 + H2O; 2',7'-dichlorodihydrofluorescein diacetate + O2 -> ? (development of a fluorescence assay for 5-LOX, overview); arachidonic acid + O2 -> (6E,8Z,11Z,14Z)-(5S)-5-hydroperoxyeicosa-6,8,11,14-tetraenoate
Metals and ions: Ca2+
Activators (+): ATP
Inhibitors (-): CJ-13610; glutathione (inhibition is increased in presence of glutathione peroxidase); nordihydroguaiaretic acid; SC-756; ZD-2138; zileuton
IC50: enzyme inhibition in presence of inhibitor and glutathione peroxidase, overview; 0.00009 mM for nordihydroguaiaretic acid (pH 7.5, 37°C, assay method via fluorescence measurement); 0.00011-0.00012 mM for ZD-2138 (pH 7.5, 37°C, dependent on assay method via fluorescence or UV measurement); 0.00012-0.00092 mM for zileuton (pH 7.5, 37°C, dependent on assay method via fluorescence or UV measurement); 0.00013 mM for SC-756 (pH 7.5, 37°C, assay method via fluorescence measurement); 0.00115-0.00155 mM for CJ-13610 (pH 7.5, 37°C, dependent on assay method via fluorescence or UV measurement, kinetics, overview)
Source tissue: adipose tissue; brain; cerebellum
pH optimum: 7.5 (assay at)
Temperature optimum: 37 °C (assay at)
Cloning: from adipose tissue, expression of the enzyme in Spodoptera frugiperda Sf9 cells using the baculovirus transfection system, subcloning and propagation of the virus in Escherichia coli strain DH10
Names used: 5-lipoxygenase; 5-LOX

Mahesha, H.G.; Singh, S.A.; Rao, A.G. Inhibition of lipoxygenase by soy isoflavones: evidence of isoflavones as redox inhibitors (2007), Arch. Biochem. Biophys., 461, 176-185.
Organisms: Homo sapiens
Natural substrates and products: (6E,8Z,11Z,14Z)-(5S)-5-hydroperoxyeicosa-6,8,11,14-tetraenoate -> leukotriene A4 + H2O; arachidonic acid + O2 -> (6E,8Z,11Z,14Z)-(5S)-5-hydroperoxyeicosa-6,8,11,14-tetraenoate
Metals and ions: Ca2+ (activates); Fe2+ (isoflavones reduce active state iron to ferrous state and prevent the activation of the resting enzyme)
Activators (+): ATP
Inhibitors (-): daidzein (noncompetitive); genistein (noncompetitive); isoflavones reduce active state iron to ferrous state and prevent the activation of the resting enzyme, model for the inhibition of lipoxygenase by isoflavones, overview
IC50: 0.125 mM for genistein (pH 7.4, 27°C); 0.157 mM for daidzein (pH 7.4, 27°C)
Source tissue: polymorphonuclear cell (from peripheral venous blood)
pH optimum: 7.4 (assay at)
Temperature optimum: 27 °C (assay at)
Names used: 5-lipoxygenase; PMNL 5-lipoxygenase

Huang, L.S.; Kim, M.R.; Jeong, T.S.; Sok, D.E. Linoleoyl lysophosphatidic acid and linoleoyl lysophosphatidylcholine are efficient substrates for mammalian lipoxygenases (2007), Biochim. Biophys. Acta, 1770, 1062-1070.
Organisms: Solanum tuberosum
Natural substrates and products: (6E,8Z,11Z,14Z)-(5S)-5-hydroperoxyeicosa-6,8,11,14-tetraenoate -> leukotriene A4 + H2O; arachidonic acid + O2 -> (6E,8Z,11Z,14Z)-(5S)-5-hydroperoxyeicosa-6,8,11,14-tetraenoate
Substrates and products: 1-linoleoyl lysophosphatidic acid + O2 -> (S)-hydroperoxy 1-linoleoyl lysophosphatidic acid (i.e. linoleoyl-lysoPA; product: major product); 1-linoleoyl lysophosphatidylcholine + O2 -> (S)-hydroperoxy 1-linoleoyl lysophosphatidylcholine (i.e. linoleoyl-lysoPC; product: major product); linoleic acid + O2 -> (9Z,11E)-(13S)-13-hydroperoxyoctadeca-9,11-dienoate; stereo-selectivity in LOX-catalyzed oxygenation of lysophospholipids, overview
KM: kinetics with lysophospholipid substrates; 0.002 mM for 1-linoleoyl lysophosphatidic acid (pH 6.3, 25°C); 0.003 mM for 1-linoleoyl lysophosphatidylcholine (pH 6.3, 25°C); 0.004 mM for linoleic acid (pH 6.3, 25°C)
Specific activity: 21.9 µmol/min/mg (commercial prearation)
Source tissue: commercial preparation
pH optimum: 6.3 (assay at)
Temperature optimum: 25 °C (assay at)
Names used: 5-lipoxygenase